# UDP-D-galactose + G00031 <=> UDP + G00032
KEGG reaction R07628

[Equation]
UDP-D-galactose + G00031 <=> UDP + G00032

[Pathways]
* Mucin type O-glycan biosynthesis (map00512)
* Metabolic pathways (map01100)

[Enzymes]
* (EC 2.4.1.-)

[Orthologs]
* beta-1,4-galactosyltransferase 5 (B4GALT5, K09905): human B4GALT5
